MNXR113879: ATP:1D-myo-inositol 1-diphosphate 2,3,4,5,6-pentakisphosphate 5-phosphotransferase

Reaction: 1-diphospho-1D-myo-inositol 2,3,4,5,6-pentakisphosphate (MNXM1371917) + H(+) (MNXM1) + ATP (MNXM3) = ADP (MNXM40333) + 1,5-bis(diphospho)-1D-myo-inositol 2,3,4,6-tetrakisphosphate (MNXM6587)
Mass and charge balanced.
Compounds:
- 1-diphospho-1D-myo-inositol 2,3,4,5,6-pentakisphosphate (MNXM1371917; chebi:74946), C6H6O27P7, charge -13, SMILES O=P([O-])([O-])O[C@@H]1[C@@H](OP(=O)([O-])[O-])[C@@H](OP(=O)([O-])[O-])[C@@H](OP(=O)([O-])OP(=O)([O-])[O-])[C@H](OP(=O)([O-])[O-])[C@H]1OP(=O)([O-])[O-]
- H(+) (MNXM1; mnx:PROTON), H, charge 1, SMILES [H+]
- ATP (MNXM3; chebi:30616), C10H12N5O13P3, charge -4, SMILES NC1=NC=NC2=C1N=CN2[C@@H]1O[C@H](COP(=O)([O-])OP(=O)([O-])OP(=O)([O-])[O-])[C@@H](O)[C@H]1O
- ADP (MNXM40333; chebi:456216), C10H12N5O10P2, charge -3, SMILES NC1=NC=NC2=C1N=CN2[C@@H]1O[C@H](COP(=O)([O-])OP(=O)([O-])[O-])[C@@H](O)[C@H]1O
- 1,5-bis(diphospho)-1D-myo-inositol 2,3,4,6-tetrakisphosphate (MNXM6587; chebi:77983), C6H7O30P8, charge -13, SMILES O=P([O-])([O-])O[C@@H]1[C@@H](OP(=O)([O-])[O-])[C@H](OP(=O)([O-])OP(=O)([O-])[O-])[C@@H](OP(=O)([O-])[O-])[C@H](OP(=O)([O-])OP(=O)([O-])O)[C@@H]1OP(=O)([O-])[O-]
EC numbers: 2.7.4.21 (inositol-hexakisphosphate 5-kinase); 2.7.4.24 (diphosphoinositol-pentakisphosphate 1-kinase)

The same reaction in each source database:
- KEGG R10548 (ATP:1D-myo-inositol 1-diphosphate 2,3,4,5,6-pentakisphosphate 5-phosphotransferase): ATP + 1-Diphosinositol pentakisphosphate <=> ADP + 1D-myo-Inositol 1,5-bis(diphosphate) 2,3,4,6-tetrakisphosphate
- MetaCyc RXN-10974: 1D-myo-inositol 1-diphosphate 2,3,4,5,6-pentakisphosphate + ATP => 1D-myo-inositol 1,5-bis(diphosphate) 2,3,4,6-tetrakisphosphate + ADP
- Rhea 37467: 1-diphospho-1D-myo-inositol 2,3,4,5,6-pentakisphosphate + ATP + H(+) = 1,5-bis(diphospho)-1D-myo-inositol 2,3,4,6-tetrakisphosphate + ADP
- ModelSEED rxn21273 (RXN-10974.c; ATP:1D-myo-inositol 1-diphosphate 2,3,4,5,6-pentakisphosphate 5-phosphotransferase): ATP + 1-Diphosinositol pentakisphosphate = ADP + 1,5-bisdiphosphoinositol-1D-myo-inositol (2,3,4,6)tetrakisphosphate
- ModelSEED rxn21274 (RXN-10974.n; ATP:1D-myo-inositol 1-diphosphate 2,3,4,5,6-pentakisphosphate 5-phosphotransferase): ATP + 1-Diphosinositol pentakisphosphate = ADP + 1,5-bisdiphosphoinositol-1D-myo-inositol (2,3,4,6)tetrakisphosphate
